Predicted human protein complexes, hu.MAP 2.0, confidence level 4 of 5 (1 is the highest)

Complex 04825: ATP6V1A, ATP6V1H, MCMBP
Complex 04833: DAZAP2, GDE1
Complex 04835: TRIP13, IDI1, NME1, PARG, CRYZ
Complex 04836: VPS13A, XKRX
Complex 04838: MUC5AC, OPRPN, HBM
Complex 04839: TIAL1, DZIP3, TIA1, GAMT, UBL5, DHFR
Complex 04840: NUDCD3, ENC1, CAP2, TWF2, CAP1
Complex 04841: SLC25A10, MTFR1L, MTERF2, MRPL12, CENPJ
Complex 04843: IRF2BP1, IRF2BP2, ARFGAP2, IRF2BPL, POU2F1, VGLL4, FARSB
Complex 04846: HSPBP1, EDRF1, NT5C2, ILRUN, HSF1
Complex 04849: B4GALT3, ATP5MC1, BTN3A2
Complex 04854: TRIM11, PCBP4, PPID, CNN1, AK1
Complex 04855: PLBD1, GMCL1, KLK7
Complex 04856: ZKSCAN4, ZSCAN20, ZKSCAN3, ZNF174, ZNF397
Complex 04860: ARFIP1, FXYD1, NDRG1, NDRG3, TYMS
Complex 04863: STXBP5, STX3
Complex 04864: WIPF2, WIPF3, NCK1, WASL, MEA1
Complex 04865: NSMCE4A, NSMCE3, NSMCE2, NSMCE1, ZNF597, SMC6, EID3, SMC5
Complex 04871: MAP2K2, MAP2K1, ARAF, BRAF, RAF1, CIRBP-AS1
Complex 04874: MAD2L2, SHLD2
Complex 04875: ALOX5, MIIP, RUNDC1
Complex 04879: ATP6V1C1, CAB39L, STRADB, WDR45B, STRADA, CAB39, STK11
Complex 04883: CIMAP1D, TSSK1B, GPHN
Complex 04885: HLA-DQB2, POU2AF1, ATE1, UBR1, MRM1
Complex 04887: PCDHGB3, PCDHGC3, DCUN1D3, ASB2
Complex 04892: TMEM126B, NDUFAF4, NDUFAF1, NDUFC2, ECSIT, ACAD9
Complex 04899: CSGALNACT1, SLC30A1
Complex 04900: MXI1, MXD3, MNT
Complex 04901: GSTT2B, SPDL1
Complex 04902: PDCD6, ACP1, PPIH
Complex 04903: HEXIM1, HEXIM2, MEPCE, CHMP3, CCNT1, CCNT2, AFF3, CDK9
Complex 04904: BHLHA15, CHCHD2, MAGED2
Complex 04905: NSUN4, PIAS4, PPRC1, ASS1, CA10
Complex 04906: ATAD3C, DKK3
Complex 04910: RPAP1, GPN2
Complex 04913: ST6GAL1, ARFGEF3
Complex 04920: IL27RA, PEMT
Complex 04930: DLGAP5, RGPD3, RGPD8, RCC1
Complex 04932: GLI4, RETN
Complex 04942: PPP1R10, WDR82, TOX4